# BTP2
Type: synthetic organic

Targets:
1. TRPC3 [TRPC3] (channel blocker, antagonist, non-selective; pIC50 6.5; human; PMID 15647288)
2. TRPC5 [TRPC5] (channel blocker, non-selective; human)
3. TRPM4 [TRPM4] (activator, agonist, non-selective; pEC50 8.1; human; PMID 16407466)